Organism: Arabidopsis thaliana
EC: 2.3.1.30

## Reactions catalysed
L-Serine + Acetyl-CoA => Coenzyme A + O-Acetylserine

Enzyme or complex: Serine acetyltransferase 3, mitochondrial (SAT3, UniProt Q39218)